isovitexin glycosides biosynthesis (MetaCyc pathway; reactions matched in BKMS-react)

1. UDP-glucose + isovitexin = UDP + isovitexin 2''-O-beta-D-glucoside
   enzyme: isovitexin beta-glucosyltransferase (EC 2.4.1.106)
   note: isovitexin beta-glucosyltransferase; natural substrates
   ids: KEGG R03686; MetaCyc ISOVITEXIN-BETA-GLUCOSYLTRANSFERASE-RXN; BRENDA BR44138
2. UDP-glucose + isovitexin = UDP + isovitexin 7-O-beta-D-glucoside
   enzyme:  (EC 2.4.1); isoflavone 7-O-glucosyltransferase (EC 2.4.1.170) [Homo sapiens UGT3A1, UGT3A2; Mus musculus Ugt3a1, Ugt3a2]
   note: natural substrates
   ids: MetaCyc RXN-9715; BRENDA BS322259
3. isovitexin + UDP-L-arabinose = isovitexin 2''-O-arabinoside + UDP + H+
   enzyme:  (EC 2.4.1)
   note: natural substrates
   ids: MetaCyc RXN-16838
4. isovitexin + UDP-alpha-D-galactose = isovitexin 7-O-galactoside + UDP
   enzyme:  (EC 2.4.1)
   note: natural substrates
   ids: MetaCyc RXN-16840
5. isovitexin + UDP-alpha-D-xylose = isovitexin-7-O-xyloside + UDP
   enzyme:  (EC 2.4.1)
   note: natural substrates
   ids: MetaCyc RXN-9714
6. UDP-beta-L-rhamnose + isovitexin = isovitexin 2''-O-rhamnoside + UDP + H+
   enzyme:  (EC 2.4.1)
   note: natural substrates
   ids: MetaCyc RXN-9717
7. isovitexin-7-O-xyloside + UDP-L-arabinose = isovitexin 7-O-xylosyl 2''-O-arabinoside + UDP + H+
   enzyme:  (EC 2.4.1)
   note: natural substrates
   ids: MetaCyc RXN-16839
8. isovitexin 2''-O-beta-D-glucoside + UDP-alpha-D-galactose = isovitexin 2''-O-beta-D-glucosyl 7-O-galactoside + UDP
   enzyme:  (EC 2.4.1)
   note: natural substrates
   ids: MetaCyc RXN-16845
9. UDP-alpha-D-galactose + isovitexin 2''-O-arabinoside = isovitexin 2''-O-arabinosyl 7-O-galactoside + UDP
   enzyme:  (EC 2.4.1)
   note: natural substrates
   ids: MetaCyc RXN-16846
10. UDP-beta-L-rhamnose + isovitexin 7-O-glucoside = isovitexin-7-O-glucosyl-2''O-rhamnoside + UDP + H+
   enzyme:  (EC 2.4.1)
   note: natural substrates
   ids: MetaCyc RXN-9716
Gene names in square brackets are Swiss-Prot proteins with that EC number.